EC 3.2.1, Hydrolysing O-glycosyl compounds (SABIO-RK enzyme)
Class: Hydrolases > Glycosidases > Hydrolysing O-glycosyl compounds

Reactions measured:
- D-Glucosamine + D-Glucosaminide <-> H2O + D-Glucosaminide
- H2O + Pentosans <-> D-Xylose + Pentosans
- H2O + Pentosans <-> L-Arabinose + Pentosans
- H2O + alpha-D-Xylopyranosyl fluoride <-> F- + alpha-D-Xylose
- H2O + p-Nitrophenol alpha-D-glucopyranoside <-> alpha-D-Glucose + p-Nitrophenol
- H2O + p-Nitrophenol alpha-D-xylopyranoside <-> alpha-D-Xylose + p-Nitrophenol
- H2O + 4-Methylumbelliferyl-2-keto-3-deoxy-D-glycero-D-galacto-nononic acid <-> 4-Methylumbelliferone + 2-Keto-3-deoxy-D-glycero-D-galacto-nononic acid